Possible Homo sapiens genes, matched automatically to the figure's text: CROT

Caption: The corrinoid methyl transferases are labeled in red. Red arrows indicate pathways, not shown in detail, that also involve corrinoid proteins. The boxed reactions are not part of the Wood-Ljungdahl pathway but are unique to methanogens. R′ is tetrahydrofolate or a tetrahydropterin analogue of tetrahydrofolate. The charge on the nickel that serves as the methyl acceptor on acylCoA synthase/decarbonylase is shown as +1, but whether it is Ni+1 or Ni0 rremains a matter for debate , .
Paper: Cobalamin- and Corrinoid-Dependent Enzymes. Rowena G. Matthews. Met Ions Life Sci. ;6:53-114. PMC3120101, F2
Pathway figure: Cobalamin- and Corrinoid-Dependent Enzymes
